Glyphosate
Oncorhynchus mykiss, Comparative Toxicogenomics Database, MeSH D000097797

Glyphosate affects the expression of mRNA:
- CAT, GPX1 (PMID 25450935)

Glyphosate results in increased activity of protein:
- CAT, GPX1 (PMID 25450935)

Effects on cell and tissue processes:
- Glyphosate affects regulation of olfactory learning, in Olfactory Receptor Neurons (PMID 17145086)
- Glyphosate affects swimming behavior (PMID 25450935)
